EC 3.4.14.11: Xaa-Pro dipeptidyl-peptidase

Other names: X-Pro dipeptidyl-peptidase; X-prolyl dipeptidyl aminopeptidase
Class: Hydrolases (EC 3.-.-.-) > Acting on peptide bonds (peptidases) (EC 3.4.-.-) > Dipeptidyl-peptidases and tripeptidyl-peptidases (EC 3.4.14.-)
Reaction catalysed:
- Hydrolyzes Xaa-Pro-|- bonds to release unblocked, N-terminal dipeptides from substrates including Ala-Pro-|-p-nitroanilide and (sequentially) Tyr-Pro-|-Phe-Pro-|-Gly-Pro-|-Ile
Comments:
- EC 3.4.14.5 catalyzes a similar reaction.
- Belongs to peptidase family S15.

Swiss-Prot proteins (60 in 60 organisms):
- Bacillus anthracis: BA_2860 (Q81PE9)
- Bacillus cereus (strain ATCC 14579 / DSM 31 / CCUG 7414 / JCM 2152 / NBRC 15305 / NCIMB 9373 / NCTC 2599 / NRRL B-3711): BC_2861 (Q81CB2)
- Lacticaseibacillus casei (strain BL23) (Lactobacillus casei): pepX (B3WEZ5)
- Lacticaseibacillus paracasei (strain ATCC 334 / BCRC 17002 / CCUG 31169 / CIP 107868 / KCTC 3260 / NRRL B-441) (Lactobacillus paracasei): pepX (Q038E8)
- Lacticaseibacillus rhamnosus (Lactobacillus rhamnosus): pepX (Q9RDW6)
- Lactiplantibacillus plantarum (strain ATCC BAA-793 / NCIMB 8826 / WCFS1) (Lactobacillus plantarum): pepX (Q88YC0)
- Lactobacillus delbrueckii subsp. bulgaricus: pepX (Q9Z5K9)
- Lactobacillus delbrueckii subsp. bulgaricus (strain ATCC 11842 / DSM 20081 / BCRC 10696 / JCM 1002 / NBRC 13953 / NCIMB 11778 / NCTC 12712 / WDCM 00102 / Lb 14): pepX (Q1G9E8)
- Lactobacillus delbrueckii subsp. bulgaricus (strain ATCC BAA-365 / Lb-18): pepX (Q049K4)
- Lactobacillus delbrueckii subsp. lactis: pepX (P40334)
- Lactobacillus helveticus (Lactobacillus suntoryeus): pepX (Q59485)
- Lactobacillus helveticus (strain DPC 4571): pepX (A8YVY9)
- Lactococcus lactis subsp. cremoris (Streptococcus cremoris): pepX (P22346)
- Lactococcus lactis subsp. cremoris (strain MG1363): pepX (A2RNK1)
- Lactococcus lactis subsp. cremoris (strain SK11): pepX (Q02W78)
- Lactococcus lactis subsp. lactis (strain IL1403) (Streptococcus lactis): pepX (Q9CE01)
- Levilactobacillus brevis (strain ATCC 367 / BCRC 12310 / CIP 105137 / JCM 1170 / LMG 11437 / NCIMB 947 / NCTC 947) (Lactobacillus brevis): pepX (Q03PM5)
- Ligilactobacillus salivarius (strain UCC118) (Lactobacillus salivarius): pepX (Q1WRZ1)
- Pediococcus pentosaceus (strain ATCC 25745 / CCUG 21536 / LMG 10740 / 183-1w): pepX (Q03H46)
- Rhodopirellula baltica (strain DSM 10527 / NCIMB 13988 / SH1): RB9674 (P59825)
- Streptococcus agalactiae serotype III (strain NEM316): pepX (Q8E3H8)
- Streptococcus agalactiae serotype Ia (strain ATCC 27591 / A909 / CDC SS700): pepX (Q3JZF9)
- Streptococcus agalactiae serotype V (strain ATCC BAA-611 / 2603 V/R): pepX (Q8DXW0)
- Streptococcus equi subsp. equi (strain 4047): pepX (C0MAI3)
- Streptococcus equi subsp. zooepidemicus (strain H70): pepX (C0MEP5)
- Streptococcus equi subsp. zooepidemicus (strain MGCS10565): pepX (B4U108)
- Streptococcus gordonii: pepX (Q93M42)
- Streptococcus gordonii (strain Challis / ATCC 35105 / BCRC 15272 / CH1 / DL1 / V288): pepX (A8AUU3)
- Streptococcus macedonicus (Streptococcus gallolyticus macedonicus): pepX (Q8L376)
- Streptococcus mutans serotype c (strain ATCC 700610 / UA159): pepX (Q8DVS2)
- Streptococcus pneumoniae (strain 70585): pepX (C1C6M6)
- Streptococcus pneumoniae (strain ATCC 700669 / Spain 23F-1): pepX (B8ZNT8)
- Streptococcus pneumoniae (strain ATCC BAA-255 / R6): pepX (Q8DQ87)
- Streptococcus pneumoniae (strain CGSP14): pepX (B2IP51)
- Streptococcus pneumoniae (strain Hungary19A-6): pepX (B1IB64)
- Streptococcus pneumoniae (strain JJA): pepX (C1CDP2)
- Streptococcus pneumoniae (strain P1031): pepX (C1CJY2)
- Streptococcus pneumoniae (strain Taiwan19F-14): pepX (C1CRZ9)
- Streptococcus pneumoniae serotype 19F (strain G54): pepX (B5E3Z6)
- Streptococcus pneumoniae serotype 2 (strain D39 / NCTC 7466): pepX (Q04L26)
- Streptococcus pneumoniae serotype 4 (strain ATCC BAA-334 / TIGR4): pepX (Q97RC8)
- Streptococcus pyogenes serotype M1: pepX (Q99Y58)
- Streptococcus pyogenes serotype M12 (strain MGAS2096): pepX (Q1JA07)
- Streptococcus pyogenes serotype M12 (strain MGAS9429): pepX (Q1JK54)
- Streptococcus pyogenes serotype M18 (strain MGAS8232): pepX (Q8NZH6)
- Streptococcus pyogenes serotype M2 (strain MGAS10270): pepX (Q1JF50)
- Streptococcus pyogenes serotype M28 (strain MGAS6180): pepX (Q48RI5)
- Streptococcus pyogenes serotype M3 (strain ATCC BAA-595 / MGAS315): pepX (P0DD36)
- Streptococcus pyogenes serotype M3 (strain SSI-1): pepX (P0DD37)
- Streptococcus pyogenes serotype M4 (strain MGAS10750): pepX (Q1J501)
- Streptococcus pyogenes serotype M49 (strain NZ131): pepX (B5XI61)
- Streptococcus pyogenes serotype M5 (strain Manfredo): pepX (A2RCP2)
- Streptococcus pyogenes serotype M6 (strain ATCC BAA-946 / MGAS10394): pepX (Q5XA40)
- Streptococcus sanguinis (strain SK36): pepX (A3CKT0)
- Streptococcus thermophilus: pepX (Q8GMC0)
- Streptococcus thermophilus (strain ATCC BAA-250 / LMG 18311): pepX (Q5M2X3)
- Streptococcus thermophilus (strain ATCC BAA-491 / LMD-9): pepX (Q03J44)
- Streptococcus thermophilus (strain CNRZ 1066): pepX (Q5LYA9)
- Streptococcus uberis (strain ATCC BAA-854 / 0140J): pepX (B9DVM1)
- Streptomyces avermitilis (strain ATCC 31267 / DSM 46492 / JCM 5070 / NBRC 14893 / NCIMB 12804 / NRRL 8165 / MA-4680): SAV_1674 (Q82MI6)
